PSY2 (SGD:S000005145)
Organism: Saccharomyces cerevisiae S288C
Type: Gene Ontology causal activity model

Annotated activities:
- PSY2 acts in negative regulation of mitotic DNA damage checkpoint [mutant phenotype: PMID 16299494]
- PSY2 acts in positive regulation of double-strand break repair via nonhomologous end joining [mutant phenotype: PMID 24498054]
- PSY2 acts in DNA damage response [genetic interaction: PMID 15598824]
- PSY2 acts in negative regulation of glucose mediated signaling pathway [mutant phenotype: PMID 24277933]
- PSY2 acts in meiotic recombination checkpoint signaling [mutant phenotype: PMID 20951350]
- PSY2 has protein phosphatase regulator activity; input RAD53 [direct assay: PMID 17517611]
Other statements:
- PSY2 (located in nucleus) [high throughput direct assay: PMID 14562095]
- PSY2 (part of protein phosphatase 4 complex) [direct assay: PMID 17517611]